One subsystem of OptFlux repository model iLB1027, a genome-scale metabolic model of an organism that the file does not name: 4 reactions and 4 genes.
The model file names no subsystems; reactions are grouped by the subsystem or pathway that their identifiers have in BiGG, VMH, KEGG or MetaCyc, so a group may be only a fragment of its pathway.

reaction | equation | compartment | EC | gene rule | PMID
4-Hydroxyphenylpyruvate:oxygen oxidoreductase | Oxygen + 3-(4-Hydroxyphenyl)pyruvate → CO2 + Homogentisate | cytoplasm | 1.13.11.27 | G_307773 | -
homogentisate 1,2-dioxygenase | Homogentisate + Oxygen → H+ + 4-Maleylacetoacetate | cytoplasm | 1.13.11.5 | G_311056 | -
Maleylacetoacetate isomerase | 4-Maleylacetoacetate → 4-Fumarylacetoacetate | cytoplasm | 5.2.1.2 | G_300098 | -
fumarylacetoacetase | H2O + 4-Fumarylacetoacetate → H+ + Fumarate + Acetoacetate | cytoplasm | 3.7.1.2 | G_301222 | -

Genes: G_301222, G_300098, G_307773, G_311056

Subsystem: Tyrosine metabolism